Pathway figure: Anthocyanin biosynthetic pathway based on anthocyanin pigments and important anthocyanin biosynthetic genes (ABGs) identified from transcriptome data
Paper: Red Chinese Cabbage Transcriptome Analysis Reveals Structural Genes and Multiple Transcription Factors Regulating Reddish Purple Color. Jana Jeevan Rameneni, et al. Int J Mol Sci. 2020 Apr;21(8):2901. PMC7215907, F11

Caption: Schematic representation of anthocyanin biosynthetic pathway based on anthocyanin pigments and important anthocyanin biosynthetic genes (ABGs) identified from transcriptome data.
